Model whereby both uracil glycosylases and the Pms2/Mlh1 complex enable A-T base pair mutagenesis with a distinct strand bias
Pms2 and uracil-DNA glycosylases act jointly in the mismatch repair pathway to generate Ig gene mutations at A-T base pairs. Giulia Girelli Zubani, et al. J Exp Med. 2017 Apr 3;214(4):1169-1180. PMC5379981, F6

A model whereby both uracil glycosylases and the Pms2/Mlh1 complex enable A-T base pair mutagenesis with a distinct strand bias. (A) Overlapping enzymatic activities generate entry sites for ExoI in MMR-mediated A-T mutagenesis. (Right) Recognition of AID deamination products by Msh2–Msh6 stimulates the endonuclease activity of the Pms2–Mlh1 complex, which acts at distance on either DNA strands. (Left) In a situation of processive deamination, nicks introduced by uracil glycosylase–mediated base excision (UNG, SMUG1, and TDG) and APEX2 strand incision can participate in MMR-mediated error-prone repair. Glycosylases may also act in the context of two independent deamination events on both DNA strands or, possibly, in the context of a single uracil (see Discussion). (B) Pms2 versus uracil glycosylase contribution estimated from A/T mutation ratios. The 1.8- to twofold A over T ratio observed in hypermutation was estimated to correspond to a 3:1 strand bias in error-prone DNA synthesis, taking into account the intrinsic T over A mutation preference of Pol η (a 4:1 higher mutation frequency opposite T than opposite A; ). This strand bias is represented by arrows of unequal length, representing the relative A:T mutagenic patch on each strand, without aiming at indicating whether the patch is shorter or less frequent on the transcribed strand or differently located on the locus. If one considers, from mutations observed in Pms2−/− mice, that uracil glycosylases operate mainly on the coding, nontranscribed strand and that PMS2 endonuclease operates without strand bias and is responsible for most mutations introduced in the transcribed strand, both pathways appear to contribute equally to the generation of Msh2/6-driven A-T mutations.

Automatic matches of the figure's words to Homo sapiens gene names (unchecked): MSH2, MSH6, PMS2, TDG, SMUG1, MLH1, UNG, POLN, EXO1
